Aurora C signaling

Organism: Homo sapiens
Source: NCI-Nature Pathway Interaction Database aurora_c_pathway

Steps (the source gives no order; links and order are inferred where one step's product is used by another):

(1) Complex assembly
Inputs: Aurora C (AURKC) + INCENP + Aurora B (AURKB)
Outputs: Aurora C/Aurora B/INCENP {form 1} [chromosome]
Activators (+): the process metaphase
Where:
  Aurora C/Aurora B/INCENP {form 1} = complex of INCENP, Aurora B (AURKB), Aurora C (AURKC) {active}
Evidence (PubMed): 15499654, 15316025
Followed by: step 2, step 4

(2) Transport
Inputs: Aurora C/Aurora B/INCENP {form 1} [chromosome]
Outputs: Aurora C/Aurora B/INCENP {form 1} [spindle midzone]
Activators (+): the process anaphase
Evidence (PubMed): 15316025
Followed by: step 3

(3) Transport
Inputs: Aurora C/Aurora B/INCENP {form 1} [spindle midzone]
Outputs: Aurora C/Aurora B/INCENP {form 1} [midbody]
Evidence (PubMed): 15316025

(4)
Inputs: Histone H3
Outputs: Histone H3 {O-phospho-L-serine at 10, O-phospho-L-serine at 28}
Enzyme or catalyst: Aurora C/Aurora B/INCENP {form 1} [chromosome]
Activators (+): the process mitosis
Evidence (PubMed): 15316025

Participating genes (4): AURKB, AURKC, INCENP, Q66I33